Inhibition of rapid delayed rectifying potassium current
Key event 2100, AOP-Wiki

Level of organisation: Cellular
Upstream events: hERG channel blockade
Downstream events: Prolongation of Action Potential Duration

Part of:
- hERG channel blockade leading to sudden cardiac death (AOP 433, as key event)